MNXR164587: reaction in the MetaNetX namespace

Reaction: 4alpha-methyl-5alpha-cholest-7-en-3-one (MNXM728676) = 4beta-methyl-5alpha-cholest-7-en-3-one (MNXM819204)
Mass and charge balanced.

The same reaction in each source database:
- MetaCyc RXN-20094: 4beta-methyl-5alpha-cholest-7-en-3-one => 4alpha-methyl-5alpha-cholest-7-en-3-one
